Relations of Homo sapiens RRM2 in PhosphoSitePlus, through Pathway Commons

RRM2 has its phosphorylation controlled by CDK1 [PMID 16964243, 17693683, 17924679, 18187866, 18234856, 18452278 and 58 more]; CDK2 [PMID 16964243, 17693683, 17924679, 18187866, 18234856, 18452278 and 58 more].